Organism: Homo sapiens
Source: CORUM
Cell line: HEK293T
Purification: coimmunoprecipitation
Reference: PMID 22577143

Subunits (2):
- DTNA (dystrobrevin alpha): Dystrobrevin alpha
- CTNNAL1 (catenin alpha like 1): Alpha-catulin

Complex: CTNNAL1-DNTA complex
